Organism: Saccharomyces cerevisiae S288c
Source: YEASTRACT+
Targets: 175 genes: 0 with DNA binding evidence, 175 with expression evidence, 0 with both
Sign: positive means that the factor raises the gene's expression

Microarray analysis - WT vs TF Deletion (indirect evidence; Reimand 2010, PMID 20385592). Strain BY4741; S288C; R1158. Condition: Standard YPD conditions Dataset ewxtracted from The Longhorn Array Database (LAD). Transcription factor gene deletion. Genes negatively regulated (60):
YBR090C, YSY6, KRR1, CIT2, ALT2, YDR112W, TOM1, MIG3, GAT1, YFR035C, CDC26, ZRT1, SNG1, YHB1, CPR2, NOP10, BZZ1, MOB1, BMT5, SNL1, TIR3, URM1, APS3, CYC1, YJR146W,
SLD2, YKL076C, LHS1, ELM1, RPL14A, YKR047W, RPL22A, NYV1, ASP3-1, ASP3-2, ASP3-3, RPS31, ADY4, TOP3, RCH1, MOT3, YMR153C-A, SAP30, CYB5, HRB1, YOL163W, BRX1, RPB11, RPS28A, ODC2,
TMA16, DIM1, RPL36B, PRM3, POS5, DAP1, YPL108W, MIX23, HTA2, YBR053C

Microarray analysis - WT vs TF Deletion (indirect evidence; Reimand 2010, PMID 20385592). Strain BY4741; S288C; R1158. Condition: Standard YPD conditions Dataset ewxtracted from The Longhorn Array Database (LAD). Transcription factor gene deletion. Genes positively regulated (115):
PHO3, PHO5, PHO89, CHA1, YCR018C-A, SNU23, YDR034C-A, PPH3, PHM6, YDR340W, MOR1, ARO10, YDR413C, PHO8, SMB1, AVT6, YER138W-A, YFR006W, YGR122C-A, TCD1, PCL5, ARO9, YHR145C, PHO12, UBP7,
YIL060W, PCL7, BAR1, CPS1, PHO86, BAT2, FRE2, FAT3, CWP1, PTR2, MMM1, YLR046C, PET309, ALT1, ICT1, YLR152C, HAP1, GSY2, YLR334C, YLR345W, CAT2, YMR046W-A, ADE17, YMR158C-A, DDR48,
GCV2, DML1, TDA1, CWC25, YGP1, POR1, HEF3, AGA1, YOL166C, YOL106W, NDJ1, YOL013W-A, MSA1, HES1, SSU1, CTF19, IRC15, SWI1, YPR002C-A, PUF2, CTR1, ERP2, PHO11, YBL107W-A, YBR012C,
TIP1, YAR009C, YDR098C-A, YDR170W-A, YDR210C-C, YDR210W-A, YDR365W-B, YDR365W-A, YER138C, YER159C-A, YGR038C-A, YAR010C, YJR027W, YJR028W, YLR035C-A, YLR227W-A, YMR045C, YNL054W-A, YOL103W-B, YOL103W-A, YOR192C-A, YOR343W-B, YOR343W-A, YPL257W-B, YBL005W-A,
YBL101W-A, YBR012W-B, YCL020W, YFL002W-B, YGR161W-A, YGR161W-B, YHR214C-B, YHR214C-C, YJR029W, YLR410W-B, YML045W-A, YMR050C, YMR051C, YOR192C-B, YPR158W-B

Regulon: SNF11 regulon
Systematic name: YDR073W
Product: Snf11p
